tetrapyrrole biosynthesis I (from glutamate)

Organism: Escherichia coli K-12 MG1655
Source: EcoCyc 27.1

Identifier: PWY-5188
Pathway class: Tetrapyrrole Biosynthesis
Linked pathways: L-glutamate -> transport of L-glutamate -> transport of glutamate -> L-glutamate:H+ symporter; uroporphyrinogen-III -> heme b biosynthesis V (aerobic) -> siroheme biosynthesis -> heme b biosynthesis II (oxygen-independent)
Evidence: experimental
References: PMID 2077690

Summary:
General Background

Tetrapyrroles are compounds whose molecules have four rings of the pyrrole type, generally linked together by single-atom bridges between the alpha positions of the five-membered pyrrole rings. Tetrapyrroles function as a metal-binding cofactor in many important enzymes, proteins and pigments, such as heme, chlorophyll, cobalamine (vitamin B12), siroheme, and cofactor F430.

The biosynthesis of all of these cofactors start in a similar manner, with the production of the intermediate uroporphyrinogen-III. This intermediate is an important branch point: its methylation directs it toward siroheme, cobalamin or cofactor F430 synthesis, while decarboxylation directs it toward the synthesis of heme and chlorophyll [PMID 14633982]. 

The tetrapyrrole biosynthetic pathway starting point can be either glycine or glutamate. The pathway shown here starts with glutamate. However, regardless of whether the starting point is glycine or glutamate, both pathways converge at the intermediate 5-amino-levulinate and proceed through the important intermediate uroporphyrinogen-III, which is a major branch point that leads to biosynthesis of different tetrapyrrole compounds, such as the corrinoid cobalamine (vitamin B12) (see MetaCyc pathway adenosylcobalamin biosynthesis II (aerobic)), the methanogenic coenzyme F430 (see factor 430 biosynthesis), siroheme (see siroheme biosynthesis, and heme D.

About This Pathway

5-aminolevulinic acid (ALA) can be considered to be the first universal, committed tetrapyrrole precursor. This pathway is called the five-carbon pathway because ALA is formed from the intact five-carbon skeleton of glutamate (glu). In E. coli the transformation of glu to ALA consists of three enzyme-catalyzed steps. In the first step, glu is activated by ligation to tRNA in a reaction identical to the tRNA-charging reaction in protein biosynthesis, catalyzed by glutamyl-tRNA synthetase (GltX). Like aminoacyl-tRNA formation, this reaction requires ATP and Mg2+. Next, the glu is converted to a reduced form in a reaction that requires a reduced pyridine nucleotide, catalyzed by glutamyl-tRNA reductase (HemA). The product of this reduction has been characterized as glu 1-semialdehyde (GSA). Finally, the positions of the nitrogen and oxo atoms of the reduced five-carbon intermediate are interchanged to form ALA, catalyzed by the enzyme GSA aminotransferase (HemL). 

Porphobilinogen (PBG) synthase (HemB) catalyzes the asymmetric condensation of two ALA molecules to form PBG, with the release of two molecules of water. The amino group of this ALA molecule is a critical component of the binding site for the other ALA molecule. During the formation of PBG, removal of hydrogen to form the aromatic pyrrole ring must occur on the enzyme, as is indicated by the stereospecific retention the hydrogen atom that is derived from the pro-S C5 hydrogen of ALA. The reaction requires no external energy source. E. coli PBG synthase requires Zn2+ for activity. 

Uroporphyrinogen III, the last common precursor of all end product tetrapyrroles, is synthesized from PBG by the sequential action of two enzymes, hydroxymethylbilane (HMB) synthase (HemC) and uroporphyrinogen III synthase (HemD). HMB synthase condenses four PBG molecules to form the first tetrapyrrole, HMB. The released product, free HMB, rapidly cyclizes spontaneously and irreversibly to form the nonphysiological product uroporphyrinogen I. Biosynthesis of the biologically relevant isomer, uroporphyrinogen III, requires the presence of a second enzyme, uroporphyrinogen III synthase, during or immediately after release of HMB.

An initially puzzling report showed that E. coli hemB mutant cells, which were unable to form active PBG synthase, were also deficient in HMB synthase activity unless PBG was supplied in the medium. Finally, highly purified recombinant E. coli HMB synthase was discovered to contain a covalently bound dipyrromethane (dipyrrole) that is an essential cofactor for enzyme activity. The cofactor is synthesized from HMB and is ligated to a Cys residue (C242 of the E. coli enzyme). Once bound, the dipyrrole cofactor remains permanently attached to the enzyme, and its free α-position serves as a ligand for oligomerization of PBG substrate units to form the tetrapyrrole product. Scission of the link between the cofactor and the nascent oligopyrrole chain after the hexapyrrole stage is reached releases HMB and prepares the enzyme-bound dipyrrole cofactor to accept new substrate molecules. The existence of the dipyrrole cofactor explains the previously reported requirement for PBG to obtain active hydroxymethylbilane synthase in hemB mutant E. coli cells. Reviewed in Beale, S. I (2007) "Biosynthesis of Hemes." EcoSal 3.6.3.11.

Reactions in order:
1. tRNAGlu + L-glutamate + ATP => L-glutamyl-tRNAGlu + diphosphate + AMP (EC 6.1.1.17; GLURS-RXN)
   enzyme: glutamate—tRNA ligase, encoded by gltX (b2400); cofactors: Mg2+, Zn2+; inhibited by glutamyl-β-ketophosphonate-adenosine (competitive), 5'-O-[N-(L-glutamyl)-sulfamoyl] adenosine (competitive); Km tRNAGlu 0.3 µM, L-glutamate 86 µM, L-glutamate 65.4 µM, L-glutamate 100 µM, ATP 180 µM, ATP 250 µM, tRNAGlu 0.08 µM, tRNAGlu 0.12 µM, ATP 340 µM, tRNAGlu 0.13 µM, L-glutamate 60 µM; kcat tRNAGlu 6.4 /s, L-glutamate 5.3 /s; evidence: experimental, PMID 3003503, 15096594, 10215844, 17671438, 4341531, 4341532, 4560497, 786370, 368055, 369459, 229901, 229902, 7014220, 1384858, 8218204, 19496540, 25686371, 8642591, 386286, 22584057. Note: The presence of a co-purifying 46 kDa protein decreases the Km of GluRS for glutamate and ATP and increases the Km for tRNAGlu [PMID 4560497].  Kinetic studies were performed with a catalytic domain mutant (R266L). The mutant was found to glutamylate tRNAGlu with a lower efficiency than wild type (9.9 vs 0.3 μM) [PMID 22584057].
2. L-glutamyl-tRNAGlu + NADPH + H+ => (S)-4-amino-5-oxopentanoate + NADP+ + tRNAGlu (EC 1.2.1.70; GLUTRNAREDUCT-RXN)
   enzyme: glutamyl-tRNA reductase, encoded by hemA (b1210); Km NADPH 39 µM, L-glutamyl-tRNAGlu 24 µM; kcat L-glutamyl-tRNAGlu 0.13 /s, NADPH 0.15 /s; evidence: experimental, PMID 12370189. Note: E. coli was reported to have two distinct glutamyl-tRNA reductase (GluTR) activities, one with a size of 85 KDa (GluTR85) and the other 45 KDa (GluTR45) [PMID 1990004]. The hemA gene has been shown to code for the GluTR45 activity [PMID 1569081]. Later, it was shown that HemA can be isolated in multiple multimeric forms, but the dimer may represent the functional form of the enzyme [PMID 12370189].
3. (S)-4-amino-5-oxopentanoate => 5-aminolevulinate (EC 5.4.3.8; GSAAMINOTRANS-RXN)
   enzyme: glutamate-1-semialdehyde 2,1-aminomutase, encoded by hemL (b0154); cofactors: pyridoxal 5'-phosphate; inhibited by carboxymethoxylamine, gabaculine; evidence: experimental, PMID 1643048, 2045363
4. 2 5-aminolevulinate => H+ + 2 H2O + porphobilinogen (EC 4.2.1.24; PORPHOBILSYNTH-RXN)
   enzyme: porphobilinogen synthase, encoded by hemB (b0369); cofactors: Zn2+; inhibited by Mg2+, o-phenanthroline; Km 5-aminolevulinate 100 µM, 5-aminolevulinate 1900 µM, 5-aminolevulinate 800 µM; kcat 5-aminolevulinate 2.5 /s; evidence: experimental, PMID 8439296, 8424649, 7826323, 7819203, 7592604, 8973546, 10712932, 11032841, 11909869. Note: Kinetic parameters of the enzyme depend on the buffer and pH as well as on the identity of the metal ions occupying the two metal binding sites [PMID 7826323].   Substrate analog inhibitors act as competitive inhibitors [PMID 10712932].
5. H2O + 4 porphobilinogen => 4 ammonium + preuroporphyrinogen (EC 2.5.1.61; OHMETHYLBILANESYN-RXN)
   enzyme: hydroxymethylbilane synthase, encoded by hemC (b3805); cofactors: dipyrromethane; inhibited by sodium tetrahydridoborate, pyridoxal 5'-phosphate; Km porphobilinogen 19 µM; evidence: experimental, PMID 3052434
6. preuroporphyrinogen => H2O + uroporphyrinogen-III (EC 4.2.1.75; UROGENIIISYN-RXN)
   enzyme: uroporphyrinogen-III synthase, encoded by hemD (b3804); Km preuroporphyrinogen 5 µM; kcat preuroporphyrinogen 500 /s; evidence: experimental, PMID 2557837

Genes (10): gltX, hemA, hemL, hemB, hemC, hemD, gltV, gltW, gltT, gltU
